tan (ZFIN:ZDB-GENE-070117-2415)
Organism: Danio rerio
Type: Gene Ontology causal activity model

Annotated activities:
- ZDB-GENE-070117-2415 acts causally upstream of or within heart contraction [PMID 9007249]